Reaction: A DASH D DASH glucose c (MNXM1092489) + ATP (MNXM3) = alpha-D-glucose 6-phosphate (MNXM1105855) + ADP (MNXM40333)
Not balanced or not checked.

The same reaction in each source database:
- BiGG: ADP C10H12N5O10P2 + H+ + Alpha-D-glucose 6 phosphate = ATP C10H12N5O13P3 + A DASH D DASH glucose c

Names: Hexokinase(D-glucose:ATP)

Source identifiers: BiGG HEX
MetaNetX MNXR158148
